Organism: Homo sapiens

Ligands in cell-cell communication lists:
1. Progesterone (made or released through HSD3B1): listed by CellChatDB v2, CellPhoneDB v5; Progesterone signalling; non-protein signaling; Signaling by Progesterone; ligand-receptor
2. HSD3B1 (3 beta-hydroxysteroid dehydrogenase/Delta 5-->4-isomerase type 1): listed by OmniPath ligrecextra

Receptor: CATSPER4+CATSPERD